Calcitriol
Salmo salar, Comparative Toxicogenomics Database, MeSH D002117

Calcitriol results in decreased expression of mRNA:
- VDR (PMID 17535883)
